Regulon: NrdR regulon
Species: Thermotoga sp. RQ2
Database: RegPrecise 3
Biological process: Deoxyribonucleotide biosynthesis
Effector: Deoxyribonucleotides
Regulator family: NrdR
Regulator locus tag: TRQ2_1127
Regulog: NrdR - Thermotogales
Regulator type: Transcription factor
Regulation mode: repressor
Size: 7 genes in 4 operons
Method: comparative genomics reconstruction; positions are relative to the first gene's start codon

Regulated operons:
Operon nrdG-nrdD
  Sites: CAACAATTTTTTGAGA at -85 (score 4.1); CCACAATATATTGTGG at -55 (score 5.3)
  nrdG (TRQ2_0549): Anaerobic ribonucleoside-triphosphate reductase-activating protein
  nrdD (TRQ2_0550): Anaerobic ribonucleoside-triphosphate reductase (EC 1.17.4.2)
Operon nrdJ-TM0119-TM0120
  Sites: CTACCAAATGTTGAAT at -64 (score 4.3); ACACAATATGTTGTTA at -34 (score 5)
  nrdJ (TRQ2_0829): B12-dependent ribonucleotide reductase (EC 1.17.4.1)
  TM0119 (TRQ2_0828): Predicted acetamidase/formamidase
  TM0120 (TRQ2_0827): Predicted oxidoreductase
Operon TM0152
  Sites: ATACAATATACGGTAT at -140 (score 4.6); ATACTACAAAATGTAT at -109 (score 4.2)
  TM0152 (TRQ2_0796): Conserved hypothetical protein
Operon metE
  Sites: ACACAACATGTGGTAT at -55 (score 4.8); ATACAACAAATGGAGG at -25 (score 4.3)
  metE (TRQ2_1533): 5-methyltetrahydropteroyltriglutamate-homocysteine methyltransferase (EC 2.1.1.14)
